Curated chemical-gene interactions, Comparative Toxicogenomics Database
Organism: Pelophylax nigromaculatus

Effects on cell and tissue processes:
- the compound results in decreased positive regulation of neuronal action potential, in Sciatic Nerve (PMID 26038703)

Compound: myrcene (MeSH C509595)
